2-glyceryl-prostaglandin G2 (cpd41354) in ModelSEED biochemistry

formula C23H38O8, charge 0; SMILES CCCCC[C@@H](/C=C/[C@@H]1[C@@H](C/C=C\CCCC(=O)OC(CO)CO)[C@@H]2C[C@H]1OO2)OO; InChIKey CSMKZOGJSGGURC-PKBBWAGBSA-N

Synonyms: 1,3-dihydroxypropan-2-yl (5Z)-7-{(1R,4S,5R,6R)-6-[(1E,3S)-3-hydroperoxyoct-1-en-1-yl]-2,3-dioxabicyclo[2.2.1]heptan-5-yl}hept-5-enoate; 1,3-dihydroxypropan-2-yl (5Z,9S,11R,13E,15S)-15-hydroperoxy-9,11-epidioxyprosta-5,13-dien-1-oate

ChEBI 85165

Formed in:
- 2 O2 + 2-Arachidonoylglycerol => 2-glyceryl-prostaglandin G2 (rxn52054)
Consumed in:
- 2 H+ + Donor-H2 + 2-glyceryl-prostaglandin G2 <=> H2O + Sulfur-Acceptors + 2-glyceryl-prostaglandin H2 (rxn52055)